Organism: Aquifex aeolicus (strain VF5)

Sub-pathway: D-glyceraldehyde 3-phosphate and glycerone phosphate from D-glucose
Step 3 of 4: ATP-dependent 6-phosphofructokinase, gene pfkA (aq_1708), UniProt O67605, EC 2.7.1.11
  beta-D-fructose 6-phosphate + ATP = beta-D-fructose 1,6-bisphosphate + ADP + H(+) [RHEA:16109]
  Cofactors: Mg(2+)
  Regulation: Allosterically activated by ADP and other diphosphonucleosides, and allosterically inhibited by phosphoenolpyruvate.
  Location: Cytoplasm
  Function: Catalyzes the phosphorylation of D-fructose 6-phosphate to fructose 1,6-bisphosphate by ATP, the first committing step of glycolysis.
  Evidence for the pathway: by sequence model

Sub-pathway: D-glyceraldehyde 3-phosphate from glycerone phosphate
Step 1 of 1: Triosephosphate isomerase, gene tpiA (aq_360), UniProt O66686, EC 5.3.1.1
  D-glyceraldehyde 3-phosphate = dihydroxyacetone phosphate [RHEA:18585]
  Location: Cytoplasm
  Evidence for the pathway: by sequence model

Sub-pathway: pyruvate from D-glyceraldehyde 3-phosphate
Step 1 of 5: Glyceraldehyde-3-phosphate dehydrogenase, gene gap (aq_1065), UniProt O67161, EC 1.2.1.12
  D-glyceraldehyde 3-phosphate + phosphate + NAD(+) = (2R)-3-phospho-glyceroyl phosphate + NADH + H(+) [RHEA:10300]
  Location: Cytoplasm
  Function: Catalyzes the oxidative phosphorylation of glyceraldehyde 3-phosphate (G3P) to 1,3-bisphosphoglycerate (BPG) using the cofactor NAD. The first reaction step involves the formation of a hemiacetal intermediate between G3P and a cysteine residue, and this hemiacetal intermediate is then oxidized to a thioester, with concomitant reduction of NAD to NADH. The reduced NADH is then exchanged with the second NAD, and the thioester is attacked by a nucleophilic inorganic phosphate to produce BPG.
  Evidence for the pathway: curator inference
Step 2 of 5: Phosphoglycerate kinase, gene pgk (aq_118), UniProt O66519, EC 2.7.2.3
  (2R)-3-phosphoglycerate + ATP = (2R)-3-phospho-glyceroyl phosphate + ADP [RHEA:14801]
  Location: Cytoplasm
Step 3 of 5: Probable 2,3-bisphosphoglycerate-independent phosphoglycerate mutase, gene apgM (aq_542), UniProt O66820, EC 5.4.2.12
  (2R)-2-phosphoglycerate = (2R)-3-phosphoglycerate [RHEA:15901]
  Evidence for the pathway: by sequence model
Step 4 of 5: Enolase, gene eno (aq_484), UniProt O66778, EC 4.2.1.11
  (2R)-2-phosphoglycerate = phosphoenolpyruvate + H2O [RHEA:10164]
  Cofactors: Mg(2+)
  Location: Cytoplasm. Secreted. Cell surface
  Evidence for the pathway: by sequence model

Pathway: glycolysis (carbohydrate degradation) in Aquifex aeolicus (strain VF5).
